Relations of Homo sapiens GALE in Comparative Toxicogenomics Database, through Pathway Commons
This database curates links between chemicals and genes. Its gene-to-gene pairs are inferred by rule, often only because both genes are linked to the same chemical, so the cited papers may not show a direct effect.

GALE has its expression controlled by NOG [PMID 27188386]; PIK3CA [PMID 20453058].
GALE has its state changed by ABCC1 [PMID 12018890, 23052202, 26598702]; AQP9 [PMID 15336539, 16968895, 19100828, 23563754, 25953102, 26598702]; CSF3 [PMID 22940758, 26598702]; SLC2A1 [PMID 17064664, 26598702].
GALE is affected by Arsenic Trioxide [PMID 19364129, 26598702]; Lactic Acid [PMID 30851411]; N(alpha)-methyl-L-tryptophan [PMID 31054353]; Nicotine [PMID 16949557]; UDP-D-galactose; UDP-D-glucose; UDP-N-acetyl-alpha-D-galactosamine; UDP-alpha-D-glucuronic acid; acrylamide [PMID 32763439]; all-trans-retinoic acid [PMID 33167477]; aristolochic acid A [PMID 33212167]; benzo[a]pyrene [PMID 27901495]; bisphenol A [PMID 31675489, 34186270]; cisplatin [PMID 27392435]; cobalt dichloride [PMID 19376846]; copper(II) sulfate [PMID 19549813]; cyclosporin A [PMID 25562108]; dTDP; decabromodiphenyl ether [PMID 31675489]; deguelin [PMID 33512557]; dorsomorphin [PMID 27188386]; ivermectin [PMID 32959892]; lariciresinol [PMID 27417256]; nickel atom [PMID 24768652]; ozone [PMID 35430440].
GALE is affected by paracetamol [PMID 22230336, 33387578]; phenylmercury acetate [PMID 26272509, 27188386]; silicon dioxide [PMID 25895662]; trichostatin A [PMID 24935251]; urethane [PMID 28818685]; valproic acid [PMID 17292431, 19101580, 19136453, 23179753, 24383497, 24935251 and 6 more].